MNXR175177: xenobiotic-transporting ATPase

Reaction: H(+) [side 1] + ADP [side 1] + borrelidin [side 2] + phosphate [side 1] = ATP [side 1] + borrelidin [side 1] + H2O [side 1]
Mass and charge balanced. Transport between compartments.
Compounds:
- H(+) (MNXM1; mnx:PROTON), H, charge 1, SMILES [H+]
- ADP (MNXM40333; chebi:456216), C10H12N5O10P2, charge -3, SMILES NC1=NC=NC2=C1N=CN2[C@@H]1O[C@H](COP(=O)([O-])OP(=O)([O-])[O-])[C@@H](O)[C@H]1O
- borrelidin (MNXM736252; metacycM:CPD0-1348), C28H42NO6, charge -1, SMILES C[C@@H]1C[C@H](C)C[C@H](C)[C@@H](O)CC(=O)OC([C@@H]2CCC[C@H]2C(=O)[O-])C/C=C/C=C(/C#N)[C@H](O)[C@@H](C)C1
- phosphate (MNXM9; chebi:43474), HO4P, charge -2, SMILES [H]OP(=O)([O-])[O-]
- ATP (MNXM3; chebi:30616), C10H12N5O13P3, charge -4, SMILES NC1=NC=NC2=C1N=CN2[C@@H]1O[C@H](COP(=O)([O-])OP(=O)([O-])OP(=O)([O-])[O-])[C@@H](O)[C@H]1O
- H2O (WATER; mnx:WATER), H2O, charge 0, SMILES [H]O[H]
EC numbers: 3.6.3.44 (Transferred entry: 7.6.2.2)

The same reaction in each source database:
- ModelSEED rxn18875 (xenobiotic-transporting ATPase; 3.6.3.44-RXN.ce.metaexp.CPD0-1348_CPD0-1348; ATP phosphohydrolase (steroid-exporting); ATP phosphohydrolase (xenobiotic-exporting); MDR protein; P-glycoprotein; PDR protein; multidrug-resistance protein; pleiotropic-drug-resistance protein; steroid-transporting ATPase): H2O [inside] + ATP [inside] + Borrelidin [inside] = ADP [inside] + Phosphate [inside] + H+ [inside] + Borrelidin [outside]
